# DNA-directed RNA polymerase I subunit RPA12 (gene ZNRD1, UniProt Q9P1U0, HMDBP11909); also called Zinc ribbon domain-containing protein 1

Organism: Homo sapiens
Specific function: DNA-dependent RNA polymerase catalyzes the transcription of DNA into RNA using the four ribonucleoside triphosphates as substrates. Component of RNA polymerase I which synthesizes ribosomal RNA precursors.

## Reactions
reaction R00435 (experimental data)
reaction R00441 (experimental data)
reaction R00442 (experimental data)
reaction R00443 (experimental data)

## Pathways
Purine metabolism (map00230); Pyrimidine metabolism (map00240); RNA polymerase (map03020)

## Associated metabolites
Adenosine triphosphate; Pyrophosphate; Guanosine triphosphate; Cytidine triphosphate; Uridine triphosphate

## Gene Ontology
Biological process: nucleobase-containing compound metabolic process; transcription, DNA-dependent
Cellular component: nucleolus
Molecular function: zinc ion binding; nucleic acid binding; DNA-directed RNA polymerase activity; metal ion binding